Pathway figure: Details of genes in the ‘acute phase response’ biological pathway identified in Ingenuity Pathway Analysis, which are differentially expressed in the frontal section of SHRSP vs. WKY rats at 5 weeks of age
Paper: Differential gene expression in multiple neurological, inflammatory and connective tissue pathways in a spontaneous model of human small vessel stroke. Emma L Bailey, et al. Neuropathol Appl Neurobiol. 2014 Dec;40(7):855-872. PMC4260148, Figure 3
Automatic matches of the figure's words to Homo sapiens gene names (unchecked): MTOR, CRP, HP, FGA, F2

Caption: Details of genes in the ‘acute phase response’ biological pathway identified in Ingenuity Pathway Analysis, which are differentially expressed in the frontal section of SHRSP vs. WKY rats at 5 weeks of age. Genes highlighted red are down-regulated and in green are up-regulated in SHRSP compared with WKY. Solid lines indicate direct interactions. Dotted lines indicate indirect interactions.
